Pathway figure: The Pga1-mediated signal transduction pathway, showing the effectors AC and PKA previously reported in different fungi, along with newly identified effectors and proteins and their relation with the cellular processes regulated by Pga1
Paper: Proteomic analysis of the signaling pathway mediated by the heterotrimeric Gα protein Pga1 of Penicillium chrysogenum. Ulises Carrasco-Navarro, et al. Microb Cell Fact. 2016;15:173. PMC5053351, Fig. 7
Candidate Homo sapiens genes, from OCR of the figure and alias matching: CAT, TK1, RAN

Caption: Model for the Pga1-mediated signal transduction pathway, showing the effectors AC and PKA previously reported in different fungi, along with newly identified effectors and proteins and their relation with the cellular processes regulated by Pga1. Thin solid arrows indicate steps in metabolic pathways, transport processes and established interactions of the fungal subgroup I Gα subunits. Dotted lines indicate positive (arrows) or negative (bars) effects on protein expression inferred from the results of this work. Red solid arrows indicate phosphorylation by PKA and PKC. Thick solid arrows indicate relation of identified proteins to cellular processes regulated by Pga1 signaling. brlA is the first gene of the central regulatory pathway of conidiogenesis, and is negatively regulated by Pga1 signaling []. pcbAB, pcbC and penDE are the three structural genes for penicillin biosynthesis, they are positively regulated by Pga1 signaling []
